MNXR131167: 4-hydroxyacetophenone monooxygenase

Reaction: Unknown (MNXM1104963) + NADP(+) (MNXM5) + H2O (WATER) = hydroxyacetone (MNXM1744) + O2 (MNXM735438) + NADPH (MNXM738702)
Not balanced or not checked.
Compounds:
- Unknown (MNXM1104963; sabiorkM:7)
- NADP(+) (MNXM5; chebi:58349), C21H25N7O17P3, charge -3, SMILES NC(=O)C1=CC=C[N+]([C@@H]2O[C@H](COP(=O)([O-])OP(=O)([O-])OC[C@H]3O[C@@H](N4C=NC5=C4N=CN=C5N)[C@H](OP(=O)([O-])[O-])[C@@H]3O)[C@@H](O)[C@H]2O)=C1
- H2O (WATER; mnx:WATER), H2O, charge 0, SMILES [H]O[H]
- hydroxyacetone (MNXM1744; chebi:27957), C3H6O2, charge 0, SMILES CC(=O)CO
- O2 (MNXM735438; chebi:15379), O2, charge 0, SMILES O=O
- NADPH (MNXM738702; chebi:57783), C21H26N7O17P3, charge -4, SMILES NC(=O)C1=CN([C@@H]2O[C@H](COP(=O)([O-])OP(=O)([O-])OC[C@H]3O[C@@H](N4C=NC5=C4N=CN=C5N)[C@H](OP(=O)([O-])[O-])[C@@H]3O)[C@@H](O)[C@H]2O)C=CC1
EC numbers: 1.14.13.84 (4-hydroxyacetophenone monooxygenase)

The same reaction in each source database:
- SABIO-RK 12218: H+ + NADPH + O2 + Hydroxyacetone = Unknown + H2O + NADP+
